Pathway: glycerophospholipid metabolism
Organism: Escherichia coli (strain K12 / DH10B)

Class: Membrane lipid metabolism

Member: Glycerol-3-phosphate dehydrogenase [NAD(P)+], gene gpsA (ECDH10B_3790), UniProt B1X942, EC 1.1.1.94
  dihydroxyacetone phosphate + NADH + H(+) => sn-glycerol 3-phosphate + NAD(+) [RHEA:11092]
  dihydroxyacetone phosphate + NADPH + H(+) => sn-glycerol 3-phosphate + NADP(+) [RHEA:11096]
  Location: Cytoplasm
  Evidence for the pathway: by sequence model
